Loratadine
Rattus norvegicus, Comparative Toxicogenomics Database, MeSH D017336

Effects on cell and tissue processes:
- 1-aminobenzotriazole inhibits the reaction [Loratadine affects regulation of phospholipid biosynthetic process], in Hepatocytes (PMID 26763403)
- Loratadine affects regulation of phospholipid biosynthetic process, in Hepatocytes (PMID 26763403)
- [Loratadine affects regulation of phospholipid biosynthetic process] which affects the abundance of desloratadine, in Hepatocytes (PMID 26763403)
